Equation: methyl-2-alpha-L-fucopyranosyl-beta-D-galactoside + H2O = methyl beta-D-galactoside + L-fucose
Left side:
- methyl-2-alpha-L-fucopyranosyl-beta-D-galactoside [methyl 2-O-α-L-fucopyranosyl-β-D-galactoside]: CHEBI:17512; formula C13H24O10, charge 0; SMILES CO[C@@H]1O[C@H](CO)[C@H](O)[C@H](O)[C@H]1O[C@@H]1O[C@@H](C)[C@@H](O)[C@@H](O)[C@@H]1O
- H2O [water]: CHEBI:15377; formula H2O, charge 0; SMILES O
Right side:
- methyl beta-D-galactoside [methyl β-D-galactoside]: CHEBI:17540; formula C7H14O6, charge 0; SMILES CO[C@@H]1O[C@H](CO)[C@H](O)[C@H](O)[C@H]1O
- L-fucose [L-fucopyranose]: CHEBI:2181; formula C6H12O5, charge 0; SMILES C[C@@H]1OC(O)[C@@H](O)[C@H](O)[C@@H]1O
Reaction SMILES (left to right): CO[C@@H]1O[C@H](CO)[C@H](O)[C@H](O)[C@H]1O[C@@H]1O[C@@H](C)[C@@H](O)[C@@H](O)[C@@H]1O.[H]O[H]>>CO[C@@H]1O[C@H](CO)[C@H](O)[C@H](O)[C@H]1O.C[C@@H]1OC(O)[C@@H](O)[C@H](O)[C@@H]1O
Status: approved, chemically balanced.

Literature: PMID:18111, PMID:7458, PMID:5460888

Enzyme classification: EC 3.2.1.63, 1,2-alpha-L-fucosidase
Gene Ontology function: GO:0047513 1,2-alpha-L-fucosidase activity
Cross-references: MetaCyc 12-ALPHA-L-FUCOSIDASE-RXN; KEGG R04270
Rhea entry RHEA:10816.
